But-2-enoyl-[acyl-carrier protein] (cpd11465) in ModelSEED biochemistry

formula C15H25N2O8PRS, charge -1, mass 425.0; SMILES *SC(=O)/C=C/C

KEGG C04246; BiGG but2eACP

Formed in:
- NAD + Butyryl-ACP <=> NADH + 2 H+ + But-2-enoyl-[acyl-carrier protein] (rxn05322, EC 1.3.1.9, 2.3.1.86)
- (R)-3-Hydroxybutanoyl-[acyl-carrier protein] <=> H2O + But-2-enoyl-[acyl-carrier protein] (rxn05329, EC 4.2.1.58)
- NADP + Butyryl-ACP <=> NADPH + 2 H+ + But-2-enoyl-[acyl-carrier protein] (rxn05353, EC 1.3.1.10)
- (R)-3-Hydroxyacyl-[acyl-carrier protein] <=> H2O + But-2-enoyl-[acyl-carrier protein] (rxn07981, EC 4.2.1.58)